Reaction: L-Glutamate + Methylamine <-> NH3 + N-Methyl-L-glutamate (SABIO-RK)
Pathways: Metabolic pathways; Methane metabolism; Microbial metabolism in diverse environments
KEGG Reaction: R01586